Pathway: pimeloyl-CoA biosynthesis
Organism: Staphylococcus aureus (strain COL)

Class: Metabolic intermediate metabolism

Sub-pathway: pimeloyl-CoA from pimelate
Step 1 of 1: 6-carboxyhexanoate--CoA ligase, gene bioW (SACOL2424), UniProt Q5HDD1, EC 6.2.1.14
  heptanedioate + ATP + CoA = 6-carboxyhexanoyl-CoA + AMP + diphosphate [RHEA:14781]
  Cofactors: Mg(2+)
  Evidence for the pathway: by sequence model
